nicotine degradation V (MetaCyc pathway; reactions matched in BKMS-react)

1. 4-hydroxy-4-(3-pyridyl)-butanoate + oxidized electron carrier = 4-oxo-4-(3-pyridyl)-butanoate + reduced two electron carrier
   enzyme:  (EC 1.1)
   note: natural substrates, generic
   ids: MetaCyc RXN66-141
2. 4-hydroxy-4-(3-pyridyl)-butanoate = 4-(3-pyridyl)-3-butenoate
   enzyme: no enzyme assigned
   note: natural substrates
   ids: MetaCyc RXN66-142
3. 4-(3-pyridyl)-butanoate + oxidized electron carrier = 4-(3-pyridyl)-3-butenoate + reduced two electron carrier
   enzyme:  (EC 1.1)
   note: natural substrates, generic
   ids: MetaCyc RXN66-144
4. 4-(3-pyridyl)-butanoate = 3-pyridylacetate
   enzyme: no enzyme assigned
   note: natural substrates
   ids: MetaCyc RXN66-145
5. cotinine + reduced [NADPH-hemoprotein reductase] + dioxygen = trans-3'-hydroxycotinine + oxidized [NADPH-hemoprotein reductase] + H2O
   enzyme: unspecific monooxygenase (EC 1.14.14.1) [Homo sapiens CYP1A1, CYP1A2, CYP1B1, CYP26C1, CYP2A7, CYP2A13, CYP2C8, CYP2C9, CYP2C18, CYP2C19, CYP2D7, CYP2E1; Mus musculus Cyp1a1, Cyp1a2, Cyp1b1, Cyp2c37, Cyp2c38, Cyp2c39, Cyp2c54, Cyp2c55, Cyp26c1, Cyp2a4, Cyp2a5, Cyp2a12; Arabidopsis thaliana CYP86A2, CYP86A4, CYP86A7, CYP86A8; Bacillus subtilis subsp. subtilis str. 168 cypB, cypD]
   note: natural substrates, generic, protein
   ids: MetaCyc RXN66-161
6. cotinine + reduced [NADPH-hemoprotein reductase] + dioxygen = 5'-hydroxycotinine + oxidized [NADPH-hemoprotein reductase] + H2O
   enzyme: unspecific monooxygenase (EC 1.14.14.1) [Homo sapiens CYP1A1, CYP1A2, CYP1B1, CYP26C1, CYP2A7, CYP2A13, CYP2C8, CYP2C9, CYP2C18, CYP2C19, CYP2D7, CYP2E1; Mus musculus Cyp1a1, Cyp1a2, Cyp1b1, Cyp2c37, Cyp2c38, Cyp2c39, Cyp2c54, Cyp2c55, Cyp26c1, Cyp2a4, Cyp2a5, Cyp2a12; Arabidopsis thaliana CYP86A2, CYP86A4, CYP86A7, CYP86A8; Bacillus subtilis subsp. subtilis str. 168 cypB, cypD]
   note: natural substrates, generic, protein
   ids: MetaCyc RXN66-163
7. cotinine + reduced [NADPH-hemoprotein reductase] + dioxygen = N'-hydroxymethyl-norcotinine + oxidized [NADPH-hemoprotein reductase] + H2O
   enzyme: unspecific monooxygenase (EC 1.14.14.1) [Homo sapiens CYP1A1, CYP1A2, CYP1B1, CYP26C1, CYP2A7, CYP2A13, CYP2C8, CYP2C9, CYP2C18, CYP2C19, CYP2D7, CYP2E1; Mus musculus Cyp1a1, Cyp1a2, Cyp1b1, Cyp2c37, Cyp2c38, Cyp2c39, Cyp2c54, Cyp2c55, Cyp26c1, Cyp2a4, Cyp2a5, Cyp2a12; Arabidopsis thaliana CYP86A2, CYP86A4, CYP86A7, CYP86A8; Bacillus subtilis subsp. subtilis str. 168 cypB, cypD]
   note: natural substrates, generic, protein
   ids: MetaCyc RXN66-169
8. (S)-nicotine + reduced [NADPH-hemoprotein reductase] + dioxygen = nicotine-Delta1'5'-iminium ion + oxidized [NADPH-hemoprotein reductase] + H2O
   enzyme:  (EC 1.14.19)
   note: natural substrates, generic, protein
   ids: MetaCyc RXN66-61
9. N'-hydroxymethyl-norcotinine + [reduced flavoprotein] + dioxygen = norcotinine + [oxidized flavoprotein] + H2O
   enzyme:  (EC 1.14.14)
   note: natural substrates, generic, protein
   ids: MetaCyc RXN66-170
10. nicotine-Delta1'5'-iminium ion + dioxygen + H2O = H+ + cotinine + hydrogen peroxide
   enzyme:  (EC 1.2.3)
   note: natural substrates
   ids: MetaCyc RXN66-62
11. UDP-alpha-D-glucuronate + trans-3'-hydroxycotinine = trans-3-hydroxycotinine-glucuronide + UDP + H+
   enzyme: glucuronosyltransferase (EC 2.4.1.17) [Homo sapiens UGT1A10, UGT1A1, UGT1A3, UGT1A4, UGT1A5, UGT1A6, UGT1A7, UGT1A8, UGT1A9, UGT2A1, UGT2A2, UGT2A3; Mus musculus Ugt1a1, Ugt1a2, Ugt1a6, Ugt1a7, Ugt1a9, Ugt2a1, Ugt2a2, Ugt2a3, Ugt2b17; Arabidopsis thaliana IPUT1]
   note: natural substrates
   ids: MetaCyc RXN66-162
12. UDP-alpha-D-glucuronate + cotinine = cotinine-glucuronide + UDP
   enzyme: glucuronosyltransferase (EC 2.4.1.17) [Homo sapiens UGT1A10, UGT1A1, UGT1A3, UGT1A4, UGT1A5, UGT1A6, UGT1A7, UGT1A8, UGT1A9, UGT2A1, UGT2A2, UGT2A3; Mus musculus Ugt1a1, Ugt1a2, Ugt1a6, Ugt1a7, Ugt1a9, Ugt2a1, Ugt2a2, Ugt2a3, Ugt2b17; Arabidopsis thaliana IPUT1]
   note: natural substrates
   ids: MetaCyc RXN66-168
13. 5'-hydroxycotinine = 4-oxo-4-(3-pyridyl)-N-methylbutanamide
   enzyme: no enzyme assigned
   note: natural substrates
   ids: MetaCyc RXN66-164
14. norcotinine = 4-oxo-4-(3-pyridyl)-butanamide
   enzyme: no enzyme assigned
   note: natural substrates
   ids: MetaCyc RXN66-104
15. cotinine = cotinine N-oxide
   enzyme: no enzyme assigned
   note: natural substrates
   ids: MetaCyc RXN66-166
16. cotinine = cotinine methonium ion
   enzyme: no enzyme assigned
   note: natural substrates
   ids: MetaCyc RXN66-167
17. 4-oxo-4-(3-pyridyl)-N-methylbutanamide = 4-oxo-4-(3-pyridyl)-butanoate
   enzyme: no enzyme assigned
   note: natural substrates
   ids: MetaCyc RXN66-165
18. 4-oxo-4-(3-pyridyl)-butanamide = 4-oxo-4-(3-pyridyl)-butanoate
   enzyme: no enzyme assigned
   note: natural substrates
   ids: MetaCyc RXN66-105
Gene names in square brackets are Swiss-Prot proteins with that EC number.